Causal activity model. Organism: Drosophila melanogaster.

1. NAD transmembrane transporter activity, enabled by CG7943 [GO_REF:0000033]
   NAD(1-) (located in cytosol) => NAD(1-) (located in mitochondrial matrix) [GO_REF:0000033]
   occurs in: mitochondrial inner membrane [GO_REF:0000024]
   part of: mitochondrial NAD transmembrane transport [GO_REF:0000024]
2. nicotinamide-nucleotide adenylyltransferase activity, enabled by Nmnat [PMID 17132048]
   occurs in: cytosol [PMID 26616331]
   output: NAD(1-) (located in cytosol) [PMID 17132048]
   part of: NAD+ biosynthetic process via the salvage pathway [PMID 36476387]
3. NAD+ synthase (glutamine-hydrolyzing) activity, enabled by Nadsyn [PMID 36476387]
   occurs in: cytosol [GO_REF:0000111]
   output: NAD(1-) (located in cytosol) [PMID 36476387]
   part of: NAD+ biosynthetic process via the salvage pathway [PMID 36476387]

Gene products: CG7943, Nadsyn, Nmnat

Model: NAD+ mitochondrial import (Dmel)